Organism: Clostridium kluyveri (strain ATCC 8527 / DSM 555 / NBRC 12016 / NCIMB 10680 / K1)

Sub-pathway: CTP from UDP
Step 2 of 2: CTP synthase, gene pyrG (CKL_3715), UniProt A5N3K4, EC 6.3.4.2
  UTP + L-glutamine + ATP + H2O = CTP + L-glutamate + ADP + phosphate + 2 H(+) [RHEA:26426]
  L-glutamine + H2O = L-glutamate + NH4(+) [RHEA:15889]
  UTP + NH4(+) + ATP = CTP + ADP + phosphate + 2 H(+) [RHEA:16597]
  Regulation: Allosterically activated by GTP, when glutamine is the substrate; GTP has no effect on the reaction when ammonia is the substrate. The allosteric effector GTP functions by stabilizing the protein conformation that binds the tetrahedral intermediate(s) formed during glutamine hydrolysis. Inhibited by the product CTP, via allosteric rather than competitive inhibition.
  Function: Catalyzes the ATP-dependent amination of UTP to CTP with either L-glutamine or ammonia as the source of nitrogen. Regulates intracellular CTP levels through interactions with the four ribonucleotide triphosphates.
  Evidence for the pathway: by sequence model

Pathway: CTP biosynthesis via de novo pathway (pyrimidine metabolism) in Clostridium kluyveri (strain ATCC 8527 / DSM 555 / NBRC 12016 / NCIMB 10680 / K1).
